Arsenic Trioxide (part 13 of 26)
Homo sapiens, Comparative Toxicogenomics Database, MeSH D000077237

- Arsenic Trioxide affects the sumoylation of and results in increased ubiquitination of and results in increased cleavage of PML protein (PMID 26060329)
- [Arsenic Trioxide co-treated with PML protein] results in increased expression of TP53 (PMID 20377131)
- Arsenic Trioxide inhibits the reaction [4-aminophenylarsenoxide binds to PML protein] (PMID 26598702)
- Arsenic Trioxide inhibits the reaction [p-aminophenylarsine oxide binds to PML protein] (PMID 20378816)
- Arsenic Trioxide promotes the reaction [PML protein binds to PML protein] (PMID 20378816)
- Arsenic Trioxide promotes the reaction [puerarin results in decreased expression of PML mRNA alternative form] (PMID 20416161)
- Arsenic Trioxide promotes the reaction [RNF4 protein binds to and results in increased degradation of PML protein modified form] (PMID 20943951)
- Arsenic Trioxide promotes the reaction [RNF4 protein results in increased degradation of PML protein] (PMID 20943951, 23028697)
- Arsenic Trioxide promotes the reaction [RNF4 protein results in increased degradation of PML protein alternative form] (PMID 23028697)
- Arsenic Trioxide promotes the reaction [SUMO1 protein binds to PML protein] (PMID 20943951, 26060329, 9834237)
- [Arsenic Trioxide promotes the reaction [SUMO1 protein binds to PML protein]] which results in increased ubiquitination of PML protein (PMID 26060329)
- Arsenic Trioxide promotes the reaction [SUMO2 protein binds to PML protein] (PMID 20943951)
- Arsenic Trioxide promotes the reaction [tetraarsenic tetrasulfide results in increased degradation of [PML protein mutant form binds to RARA protein mutant form]] (PMID 26110921)
- Arsenic Trioxide promotes the reaction [UBE2I protein binds to PML protein] (PMID 20378816)
- [Arsenic Trioxide promotes the reaction [UBE2I protein binds to PML protein]] which results in increased sumoylation of PML protein (PMID 20378816)
- Arsenic Trioxide results in increased degradation of [PML protein mutant form binds to RARA protein mutant form] (PMID 26110921)
- Arsenic Trioxide results in increased expression of and results in increased sumoylation of PML protein (PMID 32240679)
- Arsenic Trioxide results in increased localization of and results in increased degradation of PML protein (PMID 9716575)
- Arsenic Trioxide results in increased phosphorylation of and results in increased sumoylation of PML protein (PMID 15093545)
- Arsenic Trioxide results in increased sumoylation of and results in increased localization of PML protein (PMID 21613260)
- [Arsenic Trioxide results in increased sumoylation of PML protein alternative form] promotes the reaction [PML protein alternative form binds to RNF4 protein] (PMID 23028697)
- [[Arsenic Trioxide results in increased sumoylation of PML protein alternative form] promotes the reaction [PML protein alternative form binds to RNF4 protein]] which results in increased degradation of PML protein alternative form (PMID 23028697)
- [Arsenic Trioxide results in increased sumoylation of PML protein] promotes the reaction [PML protein binds to RNF4 protein] (PMID 23028697)
- [[Arsenic Trioxide results in increased sumoylation of PML protein] promotes the reaction [PML protein binds to RNF4 protein]] which results in increased degradation of PML protein (PMID 23028697)
- Arsenic Trioxide results in increased ubiquitination of and results in increased degradation of PML protein (PMID 20943951)
- cobaltous chloride promotes the reaction [Arsenic Trioxide results in increased degradation of PML protein mutant form] (PMID 16330433)
- Cycloheximide inhibits the reaction [Arsenic Trioxide results in increased degradation of PML protein] (PMID 20943951)
- Fenofibrate promotes the reaction [Arsenic Trioxide results in decreased expression of PML protein mutant form] (PMID 32929351)
- [monomethylarsonous acid co-treated with dimethylarsinous acid co-treated with Arsenic Trioxide] results in increased degradation of PML protein (PMID 29774349)
- PML gene mutant form results in decreased susceptibility to Arsenic Trioxide (PMID 26728337)
- PML gene mutant form results in decreased susceptibility to [Arsenic Trioxide co-treated with Tretinoin] (PMID 26285909)
- PML mutant form results in increased susceptibility to Arsenic Trioxide (PMID 26118777)
- PML protein affects the reaction [Arsenic Trioxide results in increased expression of SUMO1 protein] (PMID 32240679)
- PML protein affects the reaction [Arsenic Trioxide results in increased expression of TGFB1 protein] (PMID 32240679)
- PML protein affects the susceptibility to Arsenic Trioxide (PMID 21217775)
- PML protein mutant form results in decreased susceptibility to Arsenic Trioxide (PMID 21613260)
- PML protein results in decreased susceptibility to Arsenic Trioxide (PMID 26118777)
- RNF4 protein promotes the reaction [Arsenic Trioxide results in increased degradation of PML protein] (PMID 20943951)
- RNF4 protein promotes the reaction [Arsenic Trioxide results in increased ubiquitination of PML protein] (PMID 26060329)
- SENP1 protein promotes the reaction [Arsenic Trioxide affects the reaction [SUMO2 protein binds to PML protein]] (PMID 26060329)
- SENP1 protein promotes the reaction [Arsenic Trioxide affects the sumoylation of and results in increased ubiquitination of PML protein] (PMID 26060329)
- SENP1 protein promotes the reaction [Arsenic Trioxide promotes the reaction [SUMO1 protein binds to PML protein]] (PMID 26060329)
- SUMO1 protein promotes the reaction [Arsenic Trioxide results in increased ubiquitination of PML protein] (PMID 26060329)
- SUMO2 protein mutant form inhibits the reaction [Arsenic Trioxide affects the reaction [SUMO2 protein binds to PML protein]] (PMID 26060329)
- SUMO2 protein mutant form inhibits the reaction [Arsenic Trioxide promotes the reaction [SUMO1 protein binds to PML protein]] (PMID 26060329)
- SUMO2 protein mutant form inhibits the reaction [Arsenic Trioxide results in increased ubiquitination of PML protein] (PMID 26060329)
- tetraarsenic tetrasulfide promotes the reaction [Arsenic Trioxide results in increased degradation of [PML protein mutant form binds to RARA protein mutant form]] (PMID 26110921)
- [Tretinoin co-treated with Arsenic Trioxide] results in decreased expression of PML mRNA alternative form (PMID 19225113)
- [Tretinoin co-treated with Arsenic Trioxide] results in increased degradation of PML protein mutant form (PMID 32929351)
- UBE2I protein affects the reaction [Arsenic Trioxide results in increased expression of and results in increased sumoylation of PML protein] (PMID 32240679)
- [Vorinostat co-treated with Arsenic Trioxide] results in decreased expression of PML protein mutant form (PMID 27189198)
- PNPO protein results in decreased susceptibility to Arsenic Trioxide (PMID 20707922)
- Arsenic Trioxide inhibits the reaction [4-aminophenylarsenoxide binds to POLD1 protein] (PMID 26598702)
- POLDIP2 protein results in decreased susceptibility to Arsenic Trioxide (PMID 20707922)
- ICG 001 affects the reaction [RORB protein affects the reaction [Arsenic Trioxide results in decreased expression of POU5F1 protein]] (PMID 38797699)
- PTGS2 protein affects the reaction [Arsenic Trioxide results in increased expression of POU5F1 protein] (PMID 29396848)
- RORB protein affects the reaction [Arsenic Trioxide results in decreased expression of POU5F1 protein] (PMID 38797699)
- SOX2 protein affects the reaction [Arsenic Trioxide results in increased expression of POU5F1 protein] (PMID 29396848)
- SOX2 protein affects the reaction [PTGS2 protein affects the reaction [Arsenic Trioxide results in increased expression of POU5F1 protein]] (PMID 29396848)
- 3-methyladenine inhibits the reaction [Arsenic Trioxide results in increased expression of PPARA protein] (PMID 30677399)
- MK-886 inhibits the reaction [Arsenic Trioxide results in increased expression of PPARA protein] (PMID 30677399)
- Taurine inhibits the reaction [Arsenic Trioxide results in increased expression of PPARA protein] (PMID 30677399)
- Acetylcysteine inhibits the reaction [Arsenic Trioxide results in increased expression of and results in decreased phosphorylation of PPARG protein] (PMID 38781725)
- Arsenic Trioxide results in increased expression of and results in decreased activity of PPARG protein (PMID 32929351)
- Arsenic Trioxide results in increased expression of and results in decreased phosphorylation of PPARG protein (PMID 38781725)
- Pioglitazone inhibits the reaction [Arsenic Trioxide results in increased expression of and results in decreased phosphorylation of PPARG protein] (PMID 38781725)
- PPARG protein results in decreased susceptibility to Arsenic Trioxide (PMID 20707922)
- [Rosiglitazone binds to and results in increased activity of PPARG protein] which results in increased susceptibility to Arsenic Trioxide (PMID 22684020)
- Rosiglitazone inhibits the reaction [Arsenic Trioxide results in decreased expression of PPARG protein] (PMID 30362509)
- Taurine inhibits the reaction [Arsenic Trioxide results in decreased expression of PPARG protein] (PMID 30362509)
- [Tretinoin co-treated with Arsenic Trioxide] results in increased expression of PPARG protein (PMID 32929351)
- [Troglitazone binds to and results in increased activity of PPARG protein] which results in increased susceptibility to Arsenic Trioxide (PMID 22684020)
- Acetylcysteine inhibits the reaction [Arsenic Trioxide results in decreased expression of PPARGC1A protein] (PMID 38781725)
- Arsenic Trioxide inhibits the reaction [4-aminophenylarsenoxide binds to PPIL3 protein] (PMID 26598702)
- Arsenic Trioxide inhibits the reaction [4-aminophenylarsenoxide binds to PPM1A protein] (PMID 26598702)
- PPP1R26 protein results in decreased susceptibility to Arsenic Trioxide (PMID 20707922)
- [Arsenic Trioxide co-treated with apatinib] results in increased expression of PPP2R2C mRNA (PMID 39223679)
- [Tretinoin co-treated with Arsenic Trioxide] results in decreased expression of PPP4C protein (PMID 15894607)
- [Arsenic Trioxide co-treated with Ascorbic Acid] results in increased expression of PPRC1 mRNA (PMID 25555879)
- [Arsenic Trioxide co-treated with Tretinoin] results in increased expression of PRAM1 mRNA (PMID 38179723)
- Arsenic Trioxide inhibits the reaction [PRAM1 protein results in decreased expression of RARB mRNA] (PMID 18941112)
- [monomethylarsonous acid co-treated with dimethylarsinous acid co-treated with Arsenic Trioxide] results in increased expression of PRAM1 protein (PMID 29774349)
- Arsenic Trioxide inhibits the reaction [4-aminophenylarsenoxide binds to PRCC protein] (PMID 26598702)
- [Tretinoin co-treated with Arsenic Trioxide] results in decreased expression of PRDM8 mRNA (PMID 15894607)
- PRDX3 protein affects the susceptibility to Arsenic Trioxide (PMID 19408305)
- TGM2 protein affects the reaction [[Tretinoin co-treated with Arsenic Trioxide] results in increased expression of PRDX5 mRNA] (PMID 37446117)
- [Tretinoin co-treated with Arsenic Trioxide] results in increased expression of PRDX5 mRNA (PMID 37446117)
- PRKACA protein affects the reaction [Arsenic Trioxide results in increased expression of TXN mRNA] (PMID 39152142)
- PRKACA protein affects the reaction [TRIM44 protein promotes the reaction [Arsenic Trioxide results in increased expression of TXN mRNA]] (PMID 39152142)
- PRKCA mRNA affects the susceptibility to Arsenic Trioxide (PMID 23911876)
- PRKCB mRNA affects the susceptibility to Arsenic Trioxide (PMID 23911876)
- Tretinoin promotes the reaction [Arsenic Trioxide results in increased expression of PRKCB mRNA] (PMID 10673743)
- [Arsenic Trioxide co-treated with Bortezomib] results in increased cleavage of and results in increased activity of PRKCD protein (PMID 17495969)
- Arsenic Trioxide results in increased cleavage of and results in increased activity of PRKCD protein (PMID 19662097)
- PRKCZ mRNA affects the susceptibility to Arsenic Trioxide (PMID 23911876)
- Arsenic Trioxide inhibits the reaction [4-aminophenylarsenoxide binds to PRMT5 protein] (PMID 26598702)
- Arsenic Trioxide inhibits the reaction [4-aminophenylarsenoxide binds to PRNP protein] (PMID 26598702)
- ICG 001 affects the reaction [RORB protein affects the reaction [Arsenic Trioxide results in decreased expression of PROM1 protein]] (PMID 38797699)
- PROM1 protein results in decreased susceptibility to Arsenic Trioxide (PMID 21788103)
- RORB protein affects the reaction [Arsenic Trioxide results in decreased expression of PROM1 protein] (PMID 38797699)
- SOX2 protein affects the reaction [Arsenic Trioxide results in increased expression of PROM1 protein] (PMID 29396848)
- [Tretinoin co-treated with Arsenic Trioxide] results in increased expression of PRPF18 mRNA (PMID 15894607)
- [Tretinoin co-treated with Arsenic Trioxide] results in increased expression of PRPF8 mRNA (PMID 15894607)
- Arsenic Trioxide inhibits the reaction [4-aminophenylarsenoxide binds to PRPS2 protein] (PMID 26598702)
- PRR3 protein results in increased susceptibility to Arsenic Trioxide (PMID 20707922)
- PRRC2C protein results in increased susceptibility to Arsenic Trioxide (PMID 20707922)
- Arsenic Trioxide promotes the reaction [Tretinoin results in decreased expression of PRTN3 mRNA] (PMID 26892147)
- Arsenic Trioxide inhibits the reaction [4-aminophenylarsenoxide binds to PSMB6 protein] (PMID 26598702)
- [Tretinoin co-treated with Arsenic Trioxide] results in increased expression of PSMB8 mRNA (PMID 15894607)
- [Tretinoin co-treated with Arsenic Trioxide] results in increased expression of PSMC2 mRNA (PMID 15894607)
- Arsenic Trioxide inhibits the reaction [4-aminophenylarsenoxide binds to PSMC3 protein] (PMID 26598702)
- [Tretinoin co-treated with Arsenic Trioxide] results in increased expression of PSMD13 mRNA (PMID 15894607)
- Arsenic Trioxide inhibits the reaction [4-aminophenylarsenoxide binds to PSMD3 protein] (PMID 26598702)
- Arsenic Trioxide inhibits the reaction [4-aminophenylarsenoxide binds to PSMD7 protein] (PMID 26598702)
- PSTK gene mutant form results in decreased susceptibility to Arsenic Trioxide (PMID 30815697)
- PTEN protein promotes the reaction [Arsenic Trioxide results in decreased phosphorylation of WEE1 protein] (PMID 22730174)
- PTEN protein results in increased susceptibility to Arsenic Trioxide (PMID 22185283)
- pyrazolanthrone inhibits the reaction [Arsenic Trioxide results in increased expression of PTEN protein] (PMID 20534739)
- salvin promotes the reaction [Arsenic Trioxide results in increased expression of PTEN mRNA] (PMID 23239002)
- [Tetradecanoylphorbol Acetate co-treated with Arsenic Trioxide] results in increased expression of PTGES mRNA (PMID 18922899)
- Arsenic Trioxide inhibits the reaction [Tretinoin results in increased expression of PTGS1 protein] (PMID 18354491)
- 3-(2,4-dichloro-5-methoxyphenyl)-2-sulfanyl-4(3H)-quinazolinone inhibits the reaction [Arsenic Trioxide results in decreased expression of PTGS2 mRNA] (PMID 27318970)
- 3-(2,4-dichloro-5-methoxyphenyl)-2-sulfanyl-4(3H)-quinazolinone inhibits the reaction [Arsenic Trioxide results in decreased expression of PTGS2 protein] (PMID 27318970)
- Acetylcysteine inhibits the reaction [Arsenic Trioxide results in decreased expression of PTGS2 mRNA] (PMID 21540248)
- [Arsenic Trioxide co-treated with Dexamethasone] results in decreased expression of PTGS2 protein (PMID 24312908)
- Arsenic Trioxide results in decreased expression of and affects the localization of PTGS2 protein (PMID 27318970)
- Celecoxib promotes the reaction [Arsenic Trioxide results in decreased expression of PTGS2 mRNA] (PMID 21540248)
- Celecoxib promotes the reaction [Arsenic Trioxide results in decreased expression of PTGS2 protein] (PMID 21540248)
- Cyclosporine inhibits the reaction [Arsenic Trioxide results in decreased expression of PTGS2 mRNA] (PMID 27318970)
- Cyclosporine inhibits the reaction [Arsenic Trioxide results in decreased expression of PTGS2 protein] (PMID 27318970)
- [Genistein co-treated with Arsenic Trioxide] results in decreased expression of PTGS2 protein (PMID 21078540)
- Melatonin inhibits the reaction [Arsenic Trioxide results in increased expression of PTGS2 mRNA] (PMID 18588940)
- Melatonin inhibits the reaction [Arsenic Trioxide results in increased expression of PTGS2 protein] (PMID 18588940)
- Potassium Iodide inhibits the reaction [Arsenic Trioxide results in increased expression of PTGS2 mRNA] (PMID 18588940)
- Potassium Iodide inhibits the reaction [Arsenic Trioxide results in increased expression of PTGS2 protein] (PMID 18588940)
- PTGS2 protein affects the reaction [Arsenic Trioxide results in increased expression of SOX2 protein] (PMID 29396848)
- SOX2 protein affects the reaction [PTGS2 protein affects the reaction [Arsenic Trioxide results in increased expression of SOX2 protein]] (PMID 29396848)
- zinc protoporphyrin promotes the reaction [Arsenic Trioxide results in increased expression of PTGS2] (PMID 23649692)
- PTK6 protein results in decreased susceptibility to Arsenic Trioxide (PMID 20707922)
- Acetylcysteine inhibits the reaction [Arsenic Trioxide promotes the reaction [Pamidronate results in decreased expression of and results in decreased activity of PTPN1 protein]] (PMID 32337366)
- Acetylcysteine inhibits the reaction [Arsenic Trioxide results in decreased expression of and results in decreased activity of PTPN1 protein] (PMID 32337366)
- Acetylcysteine inhibits the reaction [Pamidronate promotes the reaction [Arsenic Trioxide results in decreased expression of and results in decreased activity of PTPN1 protein]] (PMID 32337366)
- Arsenic Trioxide promotes the reaction [Pamidronate results in decreased expression of and results in decreased activity of PTPN1 protein] (PMID 32337366)
- Arsenic Trioxide results in decreased expression of and results in decreased activity of PTPN1 protein (PMID 32337366)
- Pamidronate promotes the reaction [Arsenic Trioxide results in decreased expression of and results in decreased activity of PTPN1 protein] (PMID 32337366)
- [Arsenic Trioxide co-treated with Decitabine] results in increased expression of PTPN6 mRNA (PMID 24762999)
- Arsenic Trioxide results in decreased methylation of and results in increased expression of PTPN6 (PMID 19619438)
- pervanadate inhibits the reaction [Arsenic Trioxide results in increased expression of PTPN6 protein] (PMID 29409467)
- PTPN6 protein affects the reaction [Arsenic Trioxide results in decreased phosphorylation of STAT3 protein] (PMID 29409467)
- PTPRC protein alternative form affects the susceptibility to Arsenic Trioxide (PMID 25410152)
- PTPRC protein results in increased susceptibility to Arsenic Trioxide (PMID 20707922)
- 17-(dimethylaminoethylamino)-17-demethoxygeldanamycin promotes the reaction [Arsenic Trioxide results in increased expression of PTTG1 protein] (PMID 19371599)
- KNK 437 promotes the reaction [Arsenic Trioxide results in increased expression of PTTG1 protein] (PMID 19371599)
- [sanguinarine co-treated with Arsenic Trioxide] results in increased expression of PYCARD mRNA (PMID 24345465)
- Arsenic Trioxide inhibits the reaction [4-aminophenylarsenoxide binds to RAB17 protein] (PMID 26598702)
- RAB25 protein results in decreased susceptibility to Arsenic Trioxide (PMID 20707922)
- Arsenic Trioxide promotes the reaction [Tretinoin results in decreased expression of RAB2A protein] (PMID 30093655)
- Tretinoin promotes the reaction [Arsenic Trioxide results in decreased expression of RAB2A protein] (PMID 30093655)
- Arsenic Trioxide inhibits the reaction [4-aminophenylarsenoxide binds to RAB2B protein] (PMID 26598702)
- [Tretinoin co-treated with Arsenic Trioxide] results in increased expression of RAB31 mRNA (PMID 15894607)
- [Tretinoin co-treated with Arsenic Trioxide] results in increased expression of RAB33A mRNA (PMID 15894607)
- [Tretinoin co-treated with Arsenic Trioxide] results in increased expression of RABGGTA mRNA (PMID 15894607)
- Arsenic Trioxide inhibits the reaction [4-aminophenylarsenoxide binds to RABL3 protein] (PMID 26598702)
- Ascorbic Acid promotes the reaction [Arsenic Trioxide results in increased activity of RAC1 protein] (PMID 12239215)
- [ruxolitinib co-treated with Arsenic Trioxide] results in increased expression of RAC1 mRNA (PMID 30012499)
- [Tetradecanoylphorbol Acetate co-treated with Arsenic Trioxide] results in increased expression of RAC1 mRNA (PMID 18922899)
- [Tetradecanoylphorbol Acetate co-treated with Arsenic Trioxide] results in increased expression of RAC1 protein (PMID 18922899)
- Arsenic Trioxide inhibits the reaction [4-aminophenylarsenoxide binds to RAD23A protein] (PMID 26598702)
- [Tretinoin co-treated with Arsenic Trioxide] results in increased expression of RAD23B protein (PMID 15894607)
- [Arsenic Trioxide co-treated with PD 173074] results in decreased expression of RAF1 protein (PMID 27794399)
- [Arsenic Trioxide co-treated with PD 173074] results in decreased expression of RAF1 protein modified form (PMID 27794399)
- Arsenic Trioxide promotes the reaction [PD 173074 results in decreased expression of RAF1 protein modified form] (PMID 27794399)
- [Arsenic Trioxide results in increased susceptibility to PD 173074] which results in decreased expression of RAF1 protein (PMID 27794399)
- benzyloxycarbonylleucyl-leucyl-leucine aldehyde inhibits the reaction [[Arsenic Trioxide co-treated with PD 173074] results in decreased expression of RAF1 protein] (PMID 27794399)
- benzyloxycarbonylleucyl-leucyl-leucine aldehyde inhibits the reaction [[Arsenic Trioxide co-treated with PD 173074] results in decreased expression of RAF1 protein modified form] (PMID 27794399)
- [PD 173074 results in increased susceptibility to Arsenic Trioxide] which results in decreased expression of RAF1 protein (PMID 27794399)
- [PD 173074 results in increased susceptibility to Arsenic Trioxide] which results in decreased expression of RAF1 protein modified form (PMID 27794399)
- RALA protein results in decreased susceptibility to Arsenic Trioxide (PMID 22330069)
- Arsenic Trioxide inhibits the reaction [4-aminophenylarsenoxide binds to RAP1GDS1 protein] (PMID 26598702)
- 4,4'-Diisothiocyanostilbene-2,2'-Disulfonic Acid inhibits the reaction [Arsenic Trioxide results in increased degradation of RARA protein] (PMID 17018029)
- Arsenic Trioxide promotes the reaction [puerarin results in decreased expression of RARA mRNA alternative form] (PMID 20416161)
- cobaltous chloride promotes the reaction [Arsenic Trioxide results in increased degradation of RARA protein mutant form] (PMID 16330433)
- RARA gene mutant form results in decreased susceptibility to Arsenic Trioxide (PMID 26728337)
- [Tretinoin co-treated with Arsenic Trioxide] results in decreased expression of RARA mRNA alternative form (PMID 19225113)
- [Vorinostat co-treated with Arsenic Trioxide] results in decreased expression of RARA protein mutant form (PMID 27189198)
- Arsenic Trioxide inhibits the reaction [Tretinoin results in increased expression of RARB mRNA] (PMID 16184197)
- Arsenic Trioxide inhibits the reaction [Tretinoin results in increased expression of RARB protein] (PMID 11133770)
- Arsenic Trioxide promotes the reaction [Decitabine results in increased expression of RASSF1 mRNA] (PMID 16613325)
- [Arsenic Trioxide results in decreased methylation of RASSF1 promoter] which results in increased expression of RASSF1 mRNA (PMID 16613325, 16613325)
- Arsenic Trioxide results in increased expression of and affects the localization of RASSF1 protein (PMID 16613325)
- Decitabine promotes the reaction [Arsenic Trioxide results in increased expression of RASSF1 mRNA] (PMID 16613325)
- RASSF7 protein results in decreased susceptibility to Arsenic Trioxide (PMID 20707922)
- Arsenic Trioxide results in increased expression of and results in increased phosphorylation of RB1 protein (PMID 34042274)
- TP53 protein promotes the reaction [Arsenic Trioxide results in increased expression of RB1 protein] (PMID 34042274)
- Arsenic Trioxide inhibits the reaction [4-aminophenylarsenoxide binds to RBM12 protein] (PMID 26598702)
- [Tretinoin co-treated with Arsenic Trioxide] results in increased expression of RBM38 mRNA (PMID 15894607)
- RBM47 protein results in decreased susceptibility to Arsenic Trioxide (PMID 20707922)
- Arsenic Trioxide inhibits the reaction [4-aminophenylarsenoxide binds to RBP1 protein] (PMID 26598702)
- Arsenic Trioxide inhibits the reaction [4-aminophenylarsenoxide binds to RBP2 protein] (PMID 26598702)
- RCHY1 protein promotes the reaction [Arsenic Trioxide results in increased degradation of TP63 protein mutant form] (PMID 23271742)
- 3-(4-methylphenylsulfonyl)-2-propenenitrile inhibits the reaction [Arsenic Trioxide results in increased phosphorylation of RELA protein] (PMID 32305283)
- 4-(4-fluorophenyl)-2-(4-hydroxyphenyl)-5-(4-pyridyl)imidazole inhibits the reaction [Arsenic Trioxide results in increased phosphorylation of RELA protein] (PMID 32305283)
- 4-amino-1,8-naphthalimide inhibits the reaction [Arsenic Trioxide affects the localization of RELA protein] (PMID 25972196)
- Acetylcysteine inhibits the reaction [Arsenic Trioxide affects the localization of RELA protein] (PMID 25972196, 28115242)
- allicin inhibits the reaction [Arsenic Trioxide results in increased expression of RELA protein] (PMID 27561292)
- [Arsenic Trioxide co-treated with Homoharringtonine] results in decreased expression of RELA protein (PMID 31307525)
- [Arsenic Trioxide co-treated with Plant Extracts] results in decreased expression of RELA protein (PMID 26160715)
- [Arsenic Trioxide co-treated with Tetradecanoylphorbol Acetate] results in decreased activity of and results in increased localization of RELA protein (PMID 16174796)
- Arsenic Trioxide inhibits the reaction [TNF protein results in increased activity of RELA protein] (PMID 20889596)
- Arsenic Trioxide inhibits the reaction [TNF protein results in increased expression of RELA mRNA] (PMID 20889596)
- Arsenic Trioxide inhibits the reaction [TNF protein results in increased phosphorylation of RELA protein] (PMID 22384180)
- Arsenic Trioxide promotes the reaction [tetraarsenic tetrasulfide results in decreased expression of RELA mRNA] (PMID 26110921)
- Arsenic Trioxide promotes the reaction [tetraarsenic tetrasulfide results in decreased expression of RELA protein] (PMID 26110921)
- Arsenic Trioxide promotes the reaction [Tretinoin results in decreased expression of RELA protein] (PMID 30093655)
- Arsenic Trioxide results in decreased expression of and affects the localization of RELA protein (PMID 30333888)
- Arsenic Trioxide results in decreased phosphorylation of and affects the localization of RELA protein (PMID 24680928)
- [BIBR 1532 co-treated with Arsenic Trioxide] affects the expression of RELA mRNA (PMID 32645343)
- [Bortezomib co-treated with Arsenic Trioxide] results in decreased activity of RELA protein (PMID 20471514)
- Genistein promotes the reaction [Arsenic Trioxide results in decreased expression of RELA protein] (PMID 21078540)
- pyrazolanthrone inhibits the reaction [Arsenic Trioxide results in decreased activity of RELA protein] (PMID 20534739)
- RELA protein results in decreased susceptibility to Arsenic Trioxide (PMID 16174796)
- STAT3 protein inhibits the reaction [Arsenic Trioxide results in decreased expression of RELA protein] (PMID 33634982)
- tetraarsenic tetrasulfide promotes the reaction [Arsenic Trioxide results in decreased expression of RELA mRNA] (PMID 26110921)
- tetraarsenic tetrasulfide promotes the reaction [Arsenic Trioxide results in decreased expression of RELA protein] (PMID 26110921)
- Tretinoin promotes the reaction [Arsenic Trioxide results in decreased expression of RELA protein] (PMID 30093655)
- Arsenic Trioxide inhibits the reaction [Homoharringtonine results in increased expression of RELB protein] (PMID 31307525)
- [Tretinoin co-treated with Arsenic Trioxide] results in increased expression of REPIN1 mRNA (PMID 15894607)
- Arsenic Trioxide results in increased expression of and results in increased secretion of RETN protein (PMID 32929351)
- Fenofibrate inhibits the reaction [Arsenic Trioxide results in increased expression of and results in increased secretion of RETN protein] (PMID 32929351)
- [Tretinoin co-treated with Arsenic Trioxide] results in increased expression of and results in increased secretion of RETN protein (PMID 32929351)
- RHOD protein results in decreased susceptibility to Arsenic Trioxide (PMID 20707922)
- RHOF protein results in decreased susceptibility to Arsenic Trioxide (PMID 20707922)
- Arsenic Trioxide inhibits the reaction [4-aminophenylarsenoxide binds to RMI2 protein] (PMID 26598702)
- [Tretinoin co-treated with Arsenic Trioxide] results in decreased expression of RNASE2 mRNA (PMID 15894607)
- RNF126P1 protein results in decreased susceptibility to Arsenic Trioxide (PMID 20707922)
- Arsenic Trioxide inhibits the reaction [4-aminophenylarsenoxide binds to RNF144A protein] (PMID 26598702)
- Arsenic Trioxide promotes the reaction [RNF4 protein binds to SUMO2 protein] (PMID 20943951)
- RNF4 protein affects the reaction [Arsenic Trioxide results in increased expression of SMAD2 mRNA] (PMID 32240679)
- RNF4 protein affects the reaction [Arsenic Trioxide results in increased expression of SUMO1 protein] (PMID 32240679)
- RNF4 protein affects the reaction [Arsenic Trioxide results in increased expression of TGFB1 mRNA] (PMID 32240679)
- RNF4 protein affects the reaction [Arsenic Trioxide results in increased expression of TGFB1 protein] (PMID 32240679)
